Organism: Homo sapiens

Receptors in cell-cell communication lists:
1. GRIA1 (Glutamate receptor 1): listed by OmniPath ligrecextra; PMID 24155668, 14612154
2. GRIA2 (Glutamate receptor 2): listed by OmniPath ligrecextra; PMID 24155668, 14612154
3. GRIA3 (Glutamate receptor 3): listed by OmniPath ligrecextra; PMID 24155668, 14612154
4. GRIA4 (Glutamate receptor 4): listed by OmniPath ligrecextra; PMID 24155668, 14612154
5. GRIK1 (Glutamate receptor ionotropic, kainate 1): listed by OmniPath ligrecextra; PMID 24155668, 14612154
6. GRIK1+GRIK4: listed by OmniPath ligrecextra; PMID 31776169, 32594024, 24155668
7. GRIK1+GRIK5: listed by OmniPath ligrecextra; PMID 31776169, 32594024, 24155668
8. GRIK2 (Glutamate receptor ionotropic, kainate 2): listed by OmniPath ligrecextra; PMID 24155668, 14612154
9. GRIK2+GRIK4: listed by OmniPath ligrecextra; PMID 31776169, 32594024, 24155668
10. GRIK2+GRIK5: listed by OmniPath ligrecextra; PMID 31776169, 32594024, 24155668
11. GRIK3 (Glutamate receptor ionotropic, kainate 3): listed by OmniPath ligrecextra; PMID 24155668, 14612154
12. GRIK3+GRIK4: listed by OmniPath ligrecextra; PMID 31776169, 32594024, 24155668
13. GRIK3+GRIK5: listed by OmniPath ligrecextra; PMID 31776169, 32594024, 24155668
14. GRIN1+GRIN2A: listed by OmniPath ligrecextra; PMID 31776169, 32594024, 24155668
15. GRIN1+GRIN2B: listed by OmniPath ligrecextra; PMID 31776169, 32594024, 24155668
16. GRIN1+GRIN2C: listed by OmniPath ligrecextra; PMID 31776169, 32594024, 24155668
17. GRIN1+GRIN2D: listed by OmniPath ligrecextra; PMID 31776169, 32594024, 24155668
18. GRM1 (Metabotropic glutamate receptor 1): listed by OmniPath ligrecextra; PMID 24155668, 14612154
19. GRM2 (Metabotropic glutamate receptor 2): listed by OmniPath ligrecextra; PMID 24155668, 14612154
20. GRM3 (Metabotropic glutamate receptor 3): listed by OmniPath ligrecextra; PMID 24155668, 14612154
21. GRM4 (Metabotropic glutamate receptor 4): listed by OmniPath ligrecextra; PMID 24155668, 14612154
22. GRM5 (Metabotropic glutamate receptor 5): listed by OmniPath ligrecextra; PMID 24155668, 14612154
23. GRM6 (Metabotropic glutamate receptor 6): listed by OmniPath ligrecextra; PMID 24155668, 14612154
24. GRM7 (Metabotropic glutamate receptor 7): listed by OmniPath ligrecextra; PMID 24155668, 14612154
25. GRM8 (Metabotropic glutamate receptor 8): listed by OmniPath ligrecextra; PMID 24155668, 14612154

Ligand: GLS2+SLC1A7